Molybdopterin biosynthesis in Campylobacter jejuni subsp. doylei (strain ATCC BAA-1458 / RM4099 / 269.97)

Class: Cofactor biosynthesis

Member: GTP 3',8-cyclase, gene moaA (JJD26997_0176), UniProt A7H1N9, EC 4.1.99.22
  GTP + AH2 + S-adenosyl-L-methionine = (8S)-3',8-cyclo-7,8-dihydroguanosine 5'-triphosphate + 5'-deoxyadenosine + L-methionine + A + H(+) [RHEA:49576]
  Cofactors: [4Fe-4S] cluster
  Evidence for the pathway: by sequence model
Member: Cyclic pyranopterin monophosphate synthase, gene moaC (JJD26997_0251), UniProt A7H1U7, EC 4.6.1.17
  (8S)-3',8-cyclo-7,8-dihydroguanosine 5'-triphosphate = cyclic pyranopterin phosphate + diphosphate [RHEA:49580]
  Evidence for the pathway: by sequence model
